CellML model, repository ModelEngineering/ExplorerSB: Dynamics of HIV infection of CD4+ T cells

Publication: PMID 8096155

This model has been built with the differential expressions in Perelson, Kirschner and de Boer's 1993 paper for the 4th model (perelson_1993d); the quasi-steady-state approximation to the [previous model] dynamics. This file is known to run in OpenCell and COR, and is set to the parameters in Table 1 and figure 13 of the paper. The condition t=t_min in the paper was replaced with t less than/equal to t_min because otherwise the model would be incorrect. By changing the the parameters, the model will replicate all panels in figures 13. Note that in the paper, some figure diagrams are scaled logarithmically.
ABSTRACT: We examine a model for the interaction of HIV with CD4+ T cells that considers four populations: uninfected T cells, latently infected T cells, actively infected T cells, and free virus. Using this model we show that many of the puzzling quantitative features of HIV infection can be explained simply. We also consider effects of AZT on viral growth and T-cell population dynamics. The model exhibits two steady states, an uninfected state in which no virus is present and an endemically infected state, in which virus and infected T cells are present. We show that if N, the number of infectious virions produced per actively infected T cell, is less a critical value, Ncrit, then the uninfected state is the only steady state in the nonnegative orthant, and this state is stable. For N > Ncrit, the uninfected state is unstable, and the endemically infected state can be either stable, or unstable and surrounded by a stable limit cycle. Using numerical bifurcation techniques we map out the parameter regimes of these various behaviors. oscillatory behavior seems to lie outside the region of biologically realistic parameter values. When the endemically infected state is stable, it is characterized by a reduced number of T cells compared with the uninfected state. Thus T-cell depletion occurs through the establishment of a new steady state. The dynamics of the establishment of this new steady state are examined both numerically and via the quasi-steady-state approximation. We develop approximations for the dynamics at early times in which the free virus rapidly binds to T cells, during an intermediate time scale in which the virus grows exponentially, and a third time scale on which viral growth slows and the endemically infected steady state is approached. Using the quasi-steady-state approximation the model can be simplified to two ordinary differential equations the summarize much of the dynamical behavior. We compute the level of T cells in the endemically infected state and show how that level varies with the parameters in the model. The model predicts that different viral strains, characterized by generating differing numbers of infective virions within infected T cells, can cause different amounts of T-cell depletion and generate depletion at different rates. Two versions of the model are studied. In one the source of T cells from precursors is constant, whereas in the other the source of T cells decreases with viral load, mimicking the infection and killing of T-cell precursors. The latter gives more realistic predictions than the model with a constant source.
The original paper reference is cited below:
Dynamics of HIV infection of CD4+ T cells, Perelson, Kirschner, Boer, Mathematical Biosciences, 114, 81-125. PubMed ID: 8096155

Component uninfected
  values: s = 10 per day mm3, p = 0.01 per day, gamma = 2e-05 per day, T = 1000 per mm3
  d(T)/dtime = s + p * T - gamma * T^2 - (k_3 * beta + N * k_1 * k_2 / (k_1 * T + mu_V)) * T * T_1
  beta = gamma / k_3 * (1 + k_2 / mu_b)
Component latently_infected
  values: k_1 = 2.4e-05 mm3 per day, k_3 = 0.023 per day, k_4 = 2.424 per day, T_0 = 1000 per mm3, V_0 = 0.001 per mm3, t_min = 2 day, T_1 = 0 per mm3
  d(T_1)/dtime = {T_1_t if time <= t_min; otherwise N * k_1 * k_2 / (k_1 * T + mu_V) * T * T_1 - k_3 * T_1}
  T_1_t = k_1 * T_0 * V_0 / (k_4 - k_3) * (exp((-k_3) * time) - exp((-k_4) * time))
Component actively_infected
  values: k_2 = 0.003 per day, mu_b = 0.24 per day
  T_2 = k_2 * T_1 / mu_b
Component free_virus_particle
  values: N = 1000, mu_V = 2.4 per day
  V = N * k_2 * T_1 / (k_1 * T + mu_V)